Pathway: dUMP biosynthesis
Organism: Trichodesmium erythraeum (strain IMS101)

Class: Pyrimidine metabolism

Sub-pathway: dUMP from dCTP (dUTP route)
Step 2 of 2: Deoxyuridine 5'-triphosphate nucleotidohydrolase, gene dut (Tery_2083), UniProt Q113K0, EC 3.6.1.23
  dUTP + H2O = dUMP + diphosphate + H(+) [RHEA:10248]
  Cofactors: Mg(2+)
  Function: This enzyme is involved in nucleotide metabolism: it produces dUMP, the immediate precursor of thymidine nucleotides and it decreases the intracellular concentration of dUTP so that uracil cannot be incorporated into DNA.
  Evidence for the pathway: by sequence model
